XRCC5: innate immunity interactions
Curated in InnateDB. Organism: Homo sapiens.

CDK2 physically associates with XRCC5 (physical association). coimmunoprecipitation, embryonic stem cell line, PMID 21319273
GRK5 physically associates with XRCC5 (physical association). pull down, epithelial cell, breast adenocarcinoma cell line, PMID 22952844
NFAT5 forms a complex with DHX9, PARP1, EFTUD2, DDX21, HNRNPF, HNRNPM, DDX17, HSPA8, PRKDC, HSP90AB1, SNRNP200, XRCC5, HNRNPK, HNRNPU (complex assembly). anti tag coimmunoprecipitation, epithelial cell, embryonic kidney cell line, PMID 17148781
NFAT5 forms a complex with PRKDC, DHX9, DDX21, XRCC5, HNRNPM, HSPA8, HNRNPK, HNRNPF, and HSP90AB1 (complex assembly). anti tag coimmunoprecipitation, epithelial cell, embryonic kidney cell line, PMID 17148781
RNF2 (RING1B) physically associates with XRCC5 (physical association). anti bait coimmunoprecipitation, epithelial cell, prostate gland, PMID 24457600